Tpl2-ERK activation during TLR signaling
Tumor Progression Locus 2-dependent Oxidative Burst Drives Phosphorylation of Extracellular Signal-regulated Kinase during TLR3 and 9 Signaling. Teneema Kuriakose, et al. J Biol Chem. 2014 Dec 26;289(52):36089-36100. PMC4276873, F7

Model of Tpl2-ERK activation during TLR signaling. Stimulation of TLR2, 4 and 7 immediately activates the IKKβ-Tpl2-ERK inflammatory pathway. In addition to a TLR adaptor protein, activation of this pathway by TLR4 requires the TLR4 co-receptor CD14 and the tyrosine kinase Syk. Active IKKβ phosphorylates both NFκB1 and Tpl2-p58 and leads to release of active Tpl2, which in turn induces MEK-dependent ERK activation prior to Tpl2-p58 proteosomal degradation. ERK signaling facilitates processing and secretion of TNFα. TLR3 and 9 do not cause Tpl2-p58 phosphorylation-induced mobility shift, degradation, or early ERK activation. Instead, TLR3 and 9 induce delayed ERK phosphorylation via autocrine signaling by ROS, which is generated in a Tpl2-dependent manner. Consequently, TLR3 and 9 induce delayed secretion of innate TNFα compared with other TLRs.

Possible Homo sapiens genes, matched automatically to the figure's text: CD14, TLR4, TLR2, SYK, TIRAP, MYD88, TLR7, TLR3, TLR9
